Type: protein
Organism: Homo sapiens

Curated causal relations that act on it:
1. Ub:E2 (complex: E2 conjugating enzyme, Ubiquitin) up-regulates the activity of [this protein] by ubiquitination.
  Evidence (PMID 34199813; Homo sapiens): The ubiquitination process is mediated sequentially by three classes of enzymes consisting of a Ub-activating enzyme E1, a Ub-conjugating enzyme E2, and a Ub ligase E3. Ub is first activated by E1 in an adenosine 5′-triphosphate (ATP)-dependent manner t

Regulated entity: LNX2
Identifier: Q8N448
Protein name: Ligand of Numb protein X 2